Text mining of the figure suggests these Homo sapiens genes: NLRP3, STAT3, TLR4, WNT5A, CXCL5, CXCR2

Caption: Tumor-Intrinsic NLRP3 Inflammasome Promotes Adaptive Resistance to Anti-PD-1 Immunotherapy. A PD-L1:STAT3:PKR pathway triggers NLRP3 inflammasome activation in response to anti-PD-1-mediated CD8+ T cell activation []. In line with previous work, our studies have shown that PD-L1 cytoplasmic signaling inhibits STAT3 and that this process de-inhibits PKR kinase activity to lead to NLRP3 activation [,]. A TLR4-Wnt5a-CXCL5 autocrine pathway promotes PMN-MDSC recruitment in response to tumor NLRP3-dependent release of HSP70. Created with BioRender.com.
Paper: Overcoming Immunotherapy Resistance by Targeting the Tumor-Intrinsic NLRP3-HSP70 Signaling Axis. Balamayooran Theivanthiran, et al. Cancers (Basel). 2021 Oct;13(19):4753. PMC8507548, F1
Pathway figure: Overcoming Immunotherapy Resistance by Targeting the Tumor-Intrinsic NLRP3-HSP70 Signaling Axis
